Virion - Human immunodeficiency virus
KEGG reference pathway map03260
Class: Genetic Information Processing > Information processing in viruses

Orthologs on the map:
C-C chemokine receptor type 5 (CCR5, CD195, K04180): human CCR5
C-X-C chemokine receptor type 4 (CXCR4, CD184, K04189): human CXCR4
T-cell surface glycoprotein CD4 (CD4, K06454): human CD4
C-type lectin domain family 4 member L/M (CLEC4L_M, DC-SIGN, K06563): human CLEC4M, CD209
HIV protein Tat (tat, K19258)
HIV virus protein R (vpr, K22202)
HIV protease (PR, K22599) [EC 3.4.23.16, 3.4.23.47]
HIV-1 protein Vpu (vpu, K22890)
HIV protein Nef (nef, K22891)
HIV virion infectivity factor (vif, K22892)
HIV Gag or Gag-Pol polyprotein (gag, gag-pol, K22951)
HIV envelope glycoprotein gp120 (gp120, K24266)
HIV transmembrane fusion protein gp41 (gp41, K24801)
HIV-1 reverse transcriptase / ribonuclease H (RT, K24802) [EC 2.7.7.49, 2.7.7.7, 3.1.26.13]
HIV-1 integrase (IN, K24803)
HIV capsid protein (CA, K25306)
HIV-1 nucleocapsid protein (NC, K25664)
HIV protein Rev (rev, K25665)
HIV-1 matrix protein (MA, K25666)
HIV-2 protein Vpx (vpx, K25997)

Compounds:
Heparan sulfate (C00925)

Related pathways:
Viral life cycle - HIV-1 (map03250)
Human immunodeficiency virus 1 infection (map05170)

Cross-references:
PDB: 3J3Q 1HIW 3H47 1A1T 1EX4 1HYS 4NCO

References:
Zhao G et al. Mature HIV-1 capsid structure by cryo-electron microscopy and all-atom molecular dynamics. Nature 497:643-6 (2013) doi:10.1038/nature12162
Hill CP et al. Crystal structures of the trimeric human immunodeficiency virus type 1 matrix protein: implications for membrane association and assembly. Proc Natl Acad Sci U S A 93:3099-104 (1996) PMID:8610175
Pornillos O et al. X-ray structures of the hexameric building block of the HIV capsid. Cell 137:1282-92 (2009) doi:10.1016/j.cell.2009.04.063
Chen JC et al. Crystal structure of the HIV-1 integrase catalytic core and C-terminal domains: a model for viral DNA binding. Proc Natl Acad Sci U S A 97:8233-8 (2000) doi:10.1073/pnas.150220297
Sarafianos SG et al. Crystal structure of HIV-1 reverse transcriptase in complex with a polypurine tract RNA:DNA. EMBO J 20:1449-61 (2001) doi:10.1093/emboj/20.6.1449
Julien JP et al. Crystal structure of a soluble cleaved HIV-1 envelope trimer. Science 342:1477-83 (2013) doi:10.1126/science.1245625
PubMed ids linked to this entry: 10890912, 11250910, 19523676, 23719463, 24179159, 8610175
